# deuterolysin
KEGG ortholog K19305
Symbol: NPII
EC: 3.4.24.39

Functional classification:
* KEGG Orthology (KO) > Brite Hierarchies > Protein families: metabolism > Peptidases and inhibitors
* Enzymes > 3. Hydrolases > 3.4  Acting on peptide bonds (peptidases) > 3.4.24  Metalloendopeptidases > 3.4.24.39  deuterolysin
* Peptidases and inhibitors > Metallo peptidases > Family M35: deuterolysin family

References:
* McAuley KE et al. A quick solution: ab initio structure determination of a 19 kDa metalloproteinase using ACORN. Acta Crystallogr D Biol Crystallogr 57:1571-8 (2001) PMID:11679721
